Organism: Bos taurus
Type: enzyme
General function: Involved in DNA binding

## Associated metabolites
Zinc

Protein: ZFAND3 protein (gene ZFAND3, UniProt A6QLV5, BMDBP02302)